Characterised fungal biosynthetic genes: erinacine A (FunBGCs)

Organism: Hericium erinaceus

Genes, in cluster order
- eriG (ARE72244.1; 306 aa, +): UbiA-like terpene synthase EriG

References: PMID 28371074